Metabolomics reveals that the cAMP receptor protein regulates nitrogen and peptidoglycan synthesis in Mycobacterium tuberculosis †Electronic supplementary information (ESI) available. See DOI: 10.1039/d0ra05153e
Metabolomics reveals that the cAMP receptor protein regulates nitrogen and peptidoglycan synthesis in Mycobacterium tuberculosis †Electronic supplementary information (ESI) available. See DOI: 10.1039/d0ra05153e . Yi Liu, et al. RSC Adv. 2020 Jul 14;10(44):26212-26219. PMC7938724, F2

. A schematic metabolic pathway showing arginine biosynthesis in M. tuberculosis. Logarithmic fold changes (log2 FC) of metabolites that were identified in untargeted metabolomics are shown on the left in red. Genes encoding enzymes of the corresponding reaction were shown in blue with the log2 FC in expression levels shown in black according to Kahramanoglou and colleagues. Pathway data acquired from KEGG pathway (; https://www.genome.jp/kegg/pathway.html) and Mycobrowser (; https://mycobrowser.epfl.ch/).

Automatic matches of the figure's words to Homo sapiens gene names (unchecked): NAGS
